Methionine aminopeptidase 1D, mitochondrial (gene MAP1D, UniProt Q6UB28, HMDBP08232, locus 2q31.1)

Organism: Homo sapiens
EC: 3.4.11.18
Location: Mitochondrion
General function: Involved in aminopeptidase activity
Specific function: Removes the amino-terminal methionine from nascent proteins. May play a role in colon tumorigenesis
Domains: Peptidase_M24 (PF00557)

Associated metabolites:
Cobalt

Gene Ontology:
Function: aminopeptidase activity; exopeptidase activity; metalloexopeptidase activity; metallopeptidase activity; peptidase activity, acting on l-amino acid peptides; peptidase activity; catalytic activity; hydrolase activity
Process: macromolecule metabolic process; protein metabolic process; proteolysis; metabolic process; cellular process

References:
PMID 15489334, PMID 14532271, PMID 16568094, PMID 17929833